Pathway figure: Ingenuity Pathway Analysis (IPA) illustration showing upstream regulation of the pathway for NFKB
Paper: Patterns of gene expression among murine models of hemorrhagic shock/trauma and sepsis. Juan C. Mira, et al. Physiol Genomics. 2016 Feb;48(2):135-144. PMC4729697, F7
Candidate Homo sapiens genes, from OCR of the figure and alias matching: IL18, TNF, NR3C1, HDAC3, TP53
Candidate Mus musculus genes, from OCR of the figure and alias matching: Pt, Il18, Tnf, Stat1, Rela, Relb, Nfkb2, Rel, Nr3c1, Hdac3

Caption: Ingenuity Pathway Analysis (IPA) illustration showing upstream regulation of the pathway for NF-κB. The response to injury in both models at 2 h creates a very similar response. Orange, upregulation; blue, downregulation.
